MNXR170710: poly(3-hydroxybutyrate) depolymerase

Reaction: [(3R)-hydroxybutanoate](n) (MNXM1088902) + H2O (WATER) = [(3R)-hydroxybutanoate](n-4) (MNXM1088912) + (3R)-hydroxybutanoate tetramer (MNXM746161)
Not balanced or not checked.
Compounds:
- [(3R)-hydroxybutanoate](n) (MNXM1088902; rheaP:14464)
- H2O (WATER; mnx:WATER), H2O, charge 0, SMILES [H]O[H]
- [(3R)-hydroxybutanoate](n-4) (MNXM1088912; rheaP:14521)
- (3R)-hydroxybutanoate tetramer (MNXM746161; chebi:140384), C16H25O9, charge -1, SMILES C[C@H](CC(=O)[O-])OC(=O)C[C@@H](C)OC(=O)C[C@@H](C)OC(=O)C[C@@H](C)O
EC numbers: 3.1.1.75 (poly(3-hydroxybutyrate) depolymerase)

The same reaction in each source database:
- Rhea 56400: [(3R)-hydroxybutanoate](n) + H2O = [(3R)-hydroxybutanoate](n-4) + (3R)-hydroxybutanoate tetramer + H(+)
